A human disease entry

## Genes
* STS (steroid sulfatase)

## Pathways
* Steroid hormone biosynthesis (hsa00140)

Name of this disease: X-linked ichthyosis
KEGG disease H00134
Category: Congenital malformation

X-linked ichthyosis (XLI) is caused by deficient activity of steroid sulfatase. It is often associated with further clinical problems, including cryptorchidism or social communication deficits, such as attention deficit hyperactivity syndrome or autism.

## Parent group
* Congenital ichthyosis

## Classification
* Human diseases in ICD-11 classification > 14 Diseases of the skin > Genetic or developmental disorders affecting the skin > EC20  Genetic disorders of keratinisation

## Cross-references
* ICD-11: EC20.01
* MeSH: D016114
* OMIM: 308100

## References
* Reed MJ et al. Steroid sulfatase: molecular biology, regulation, and inhibition. Endocr Rev 26:171-202 (2005) doi:10.1210/er.2004-0003
* Alperin ES and Shapiro LJ. Characterization of point mutations in patients with X-linked ichthyosis. Effects on the structure and function of the steroid sulfatase protein. J Biol Chem 272:20756-63 (1997) PMID:9252398
* Kent L et al. X-linked ichthyosis (steroid sulfatase deficiency) is associated with increased risk of attention deficit hyperactivity disorder, autism and social communication deficits. J Med Genet 45:519-24 (2008) doi:10.1136/jmg.2008.057729
